EC 4.2.3.173: tau-cadinol synthase (BRENDA)

Protein:
- TPS1 (A0A1L2D3T3); Inula hupehensis [Gou 2016]
- TPS7 (Q5GJ59); Zea mays [Ren 2016]

Natural substrates and products:
- (2E,6E)-farnesyl diphosphate + H2O -> 10-epi-junenol + diphosphate; Inula hupehensis [Gou 2016]
- (2E,6E)-farnesyl diphosphate + H2O -> 10beta-cadin-4-en-10-ol + diphosphate; Inula hupehensis [Gou 2016]

Substrates and products:
- no substrate: geranylgeranyl diphosphate; Zea mays [Ren 2016]
- (2E,6E)-farnesyl diphosphate + H2O -> tau-cadinol + diphosphate; Zea mays [Ren 2016]

Metals and ions:
- a divalent cation is required; Zea mays [Ren 2016]
- Mg2+ (favorite metal cofactor, assay in presence of 10 mM); Zea mays [Ren 2016]

KM:
- 0.0065 mM for (2E,6E)-farnesyl diphosphate (pH 7.0, 30°C); Zea mays [Ren 2016]

kcat:
- 0.0014 s-1 for (2E,6E)-farnesyl diphosphate (pH 7.0, 30°C); Zea mays [Ren 2016]

Function:
- physiological function (anti-fungal activity of tau-cadinol is not physiologically relevant); Zea mays [Ren 2016]

Expression:
- up-regulated (expression is induced by methyl jasmonate in leaves, while exogenous abscisic acid induces expression dramatically in roots); Zea mays [Ren 2016]

Source tissue:
- constitutively expressed in aerial tissue; Zea mays [Ren 2016]
- flower; Inula hupehensis [Gou 2016]
- leaf (highest expression rate); Inula hupehensis [Gou 2016]
- root; Inula hupehensis [Gou 2016]
- root (trace amounts of transcript); Zea mays [Ren 2016]

pH optimum:
- 8; Zea mays [Ren 2016]

Cloning:
- expression in Escherichia coli; Inula hupehensis, Zea mays [Gou 2016, Ren 2016]

Names used:
- TPS1; Inula hupehensis [Gou 2016]
- Tps7; Zea mays [Ren 2016]

References:
[Gou 2016] Gou, J.; Li, Z.; Li, C.; Chen, F.; Lv, S.; Zhang, Y. Molecular cloning and functional analysis of a 10-epi-junenol synthase from Inula hupehensis (2016), Plant Physiol. Biochem., 106, 288-294 .
[Ren 2016] Ren, F.; Mao, H.; Liang, J.; Liu, J.; Shu, K.; Wang, Q. Functional characterization of ZmTPS7 reveals a maize tau-cadinol synthase involved in stress response (2016), Planta, 244, 1065-1074 .